acrylic acid
Mus musculus, Comparative Toxicogenomics Database, MeSH C036658

Effects on cell and tissue processes:
- [Diquat affects carboxylic acid metabolic process] which results in decreased abundance of acrylic acid, in Kidney (PMID 36851058)
